Protein ubiquitination in Ogataea parapolymorpha (strain ATCC 26012 / BCRC 20466 / JCM 22074 / NRRL Y-7560 / DL-1) (Yeast) (Hansenula polymorpha)

Class: Protein modification

Member: Ubiquitin-conjugating enzyme E2 enzyme activator PEX22, gene PEX22, UniProt W1QAA3
  Location: Peroxisome membrane; Single-pass membrane protein
  Function: Assists in the ubiquitination of peroxisomal proteins by anchoring ubiquitin-conjugating enzyme E2 PEX4 to the peroxisomal membrane (By similarity). PEX22-binding facilitates active site remodeling of PEX4 through an allosteric mechanism (PubMed:29288668).
  Evidence for the pathway: experimental (PMID:29288668)
Member: Ubiquitin-conjugating enzyme E2 PEX4, gene PEX4, UniProt W1Q6W9, EC 2.3.2.23
  S-ubiquitinyl-[E1 ubiquitin-activating enzyme]-L-cysteine + [E2 ubiquitin-conjugating enzyme]-L-cysteine = [E1 ubiquitin-activating enzyme]-L-cysteine + S-ubiquitinyl-[E2 ubiquitin-conjugating enzyme]-L-cysteine.
  Location: Peroxisome membrane; Peripheral membrane protein; Cytoplasmic side
  Evidence for the pathway: by sequence model
